Protoheme biosynthesis in Campylobacter jejuni subsp. jejuni serotype O:2 (strain ATCC 700819 / NCTC 11168)

Class: Porphyrin-containing compound metabolism

Sub-pathway: protoheme from protoporphyrin-IX
Step 1 of 1: Ferrochelatase, gene hemH (Cj0503c), UniProt Q9PI08, EC 4.98.1.1
  heme b + 2 H(+) = protoporphyrin IX + Fe(2+) [RHEA:22584]
  Location: Cytoplasm
  Evidence for the pathway: by sequence model
